bile acid CoA-transferase
EC 2.8.3.25
Class: Transferases > Transferring sulfur-containing groups > CoA-transferases
Systematic name: lithocholoyl-CoA:cholate CoA-transferase
Also called: baiF (gene name); baiK (gene name); bile acid coenzyme A transferase

## Reaction
- (1) lithocholoyl-CoA + cholate = lithocholate + choloyl-CoA
- (2) deoxycholoyl-CoA + cholate = deoxycholate + choloyl-CoA

## Reactions in KEGG
- Lithocholoyl-CoA + Cholic acid <=> Lithocholic acid + Choloyl-CoA (R11539)
- Deoxycholoyl-CoA + Cholic acid <=> Deoxycholic acid + Choloyl-CoA (R07295)

## Substrates
- lithocholoyl-CoA; cholate; deoxycholoyl-CoA

## Products
- lithocholate; choloyl-CoA; deoxycholate

## Pathways
- Secondary bile acid biosynthesis (map00121)

## Comment
- The enzyme, characterized from the gut bacterium Clostridium scindens, catalyses the last step in bile acid 7alpha-dehydroxylation, the removal of the CoA moiety from the products. By using a transferase rather than hydrolase, the bacteria conserve the thioester bond energy, saving ATP molecules. Clostridium scindens possesses two forms of the enzyme, encoded by the baiF and baiK genes. While the enzymes have a broad acceptor specificity and can use allocholate, ursodeoxycholate, and beta-muricholate, the donor specificity is more strict. BaiF acts on lithocholoyl-CoA and deoxycholoyl-CoA, and BaiK acts only on the latter.

## Orthologs
- bile acid CoA-transferase (baiF, K15871)

## History
- EC 2.8.3.25 created 2005 as EC 3.1.2.26, transferred 2016 to EC 2.8.3.25

## References
- Ridlon JM and Hylemon PB. Identification and characterization of two bile acid coenzyme A transferases from Clostridium scindens, a bile acid 7alpha-dehydroxylating intestinal bacterium. J Lipid Res 53:66-76 (2012) PMID:22021638
